MNXR153513: Fatty acid oxidation (Butanoyl-CoA )

Reaction: NADH + acetoacetyl-CoA + FADH2 + 3 H(+) = butanoyl-CoA + FAD + NAD(+) + H2O
Mass and charge balanced.
Compounds:
- NADH (MNXM10; chebi:57945), C21H27N7O14P2, charge -2, SMILES NC(=O)C1=CN([C@@H]2O[C@H](COP(=O)([O-])OP(=O)([O-])OC[C@H]3O[C@@H](N4C=NC5=C4N=CN=C5N)[C@H](O)[C@@H]3O)[C@@H](O)[C@H]2O)C=CC1
- acetoacetyl-CoA (MNXM1103802; chebi:57286), C25H36N7O18P3S, charge -4, SMILES CC(=O)CC(=O)SCCNC(=O)CCNC(=O)[C@H](O)C(C)(C)COP(=O)([O-])OP(=O)([O-])OC[C@H]1O[C@@H](N2C=NC3=C2N=CN=C3N)[C@H](O)[C@@H]1OP(=O)([O-])[O-]
- FADH2 (MNXM1105762; chebi:58307), C27H33N9O15P2, charge -2, SMILES CC1=CC2=C(C=C1C)N(C[C@H](O)[C@H](O)[C@H](O)COP(=O)([O-])OP(=O)([O-])OC[C@H]1O[C@@H](N3C=NC4=C3N=CN=C4N)[C@H](O)[C@@H]1O)C1=C(N2)C(=O)NC(=O)N1
- H(+) (MNXM1; mnx:PROTON), H, charge 1, SMILES [H+]
- butanoyl-CoA (MNXM1104300; chebi:57371), C25H38N7O17P3S, charge -4, SMILES CCCC(=O)SCCNC(=O)CCNC(=O)[C@H](O)C(C)(C)COP(=O)([O-])OP(=O)([O-])OC[C@H]1O[C@@H](N2C=NC3=C2N=CN=C3N)[C@H](O)[C@@H]1OP(=O)([O-])[O-]
- FAD (MNXM1364149; chebi:57692), C27H33N9O15P2, charge 0, SMILES CC1=CC2=C(C=C1C)N(C[C@H](O)[C@H](O)[C@H](O)COP(=O)(O)OP(=O)(O)OC[C@H]1O[C@@H](N3C=NC4=C3N=CN=C4N)[C@H](O)[C@@H]1O)C1=NC(=O)NC(=O)C1=N2
- NAD(+) (MNXM8; chebi:57540), C21H26N7O14P2, charge -1, SMILES NC(=O)C1=CC=C[N+]([C@@H]2O[C@H](COP(=O)([O-])OP(=O)([O-])OC[C@H]3O[C@@H](N4C=NC5=C4N=CN=C5N)[C@H](O)[C@@H]3O)[C@@H](O)[C@H]2O)=C1
- H2O (WATER; mnx:WATER), H2O, charge 0, SMILES [H]O[H]

The same reaction in each source database:
- BiGG FAO4 (Fatty acid oxidation (Butanoyl-CoA )): Acetoacetyl-CoA + Flavin adenine dinucleotide reduced + H+ + Nicotinamide adenine dinucleotide - reduced = Butanoyl-CoA + Flavin adenine dinucleotide oxidized + H2O H2O + Nicotinamide adenine dinucleotide
- ModelSEED rxn10074 (fatty acid oxidation (Butanoyl-CoA ); FAO4): H2O + NAD + FAD + Butyryl-CoA = NADH + H+ + Acetoacetyl-CoA + FADH2
